Organism: Cutibacterium acnes KPA171202
EC: 4.3.3.6, 3.5.1.2
Specific function: Catalyzes the hydrolysis of glutamine to glutamate and ammonia as part of the biosynthesis of pyridoxal 5'-phosphate. The resulting ammonia molecule is channeled to the active site of PdxS.
Domains: SNO (PF01174)

Pathways
Biosynthesis of cofactors (map01240); pyridoxal 5'-phosphate biosynthesis; Vitamin B6 metabolism (map00750)

Gene Ontology
Biological process: glutamine catabolic process; pyridoxal phosphate biosynthetic process
Molecular function: glutaminase activity; pyridoxal 5'-phosphate synthase (glutamine hydrolysing) activity

References
PMID 15286373

Protein: Pyridoxal 5'-phosphate synthase subunit PdxT (gene PDXT, UniProt Q6A947, HMDBP13023); also called Pdx2, Pyridoxal 5'-phosphate synthase glutaminase subunit